# choline-sulfatase
KEGG ortholog K01133
Symbol: betC
EC: 3.1.6.6

## Functional classification
  KEGG Orthology (KO) > Not Included in Pathway or Brite > Unclassified: metabolism > Enzymes with EC numbers
  Enzymes > 3. Hydrolases > 3.1  Acting on ester bonds > 3.1.6  Sulfuric-ester hydrolases > 3.1.6.6  choline-sulfatase

## Genes in model organisms
  Pseudomonas aeruginosa PAO1: betC

## Cross-references
  COG: COG3119

## References
  Osteras M et al. Presence of a gene encoding choline sulfatase in Sinorhizobium meliloti bet operon: choline-O-sulfate is metabolized into glycine betaine. Proc Natl Acad Sci U S A 95:11394-9 (1998) PMID:9736747
